Abscisate biosynthesis in Spinacia oleracea (Spinach)

Class: Plant hormone biosynthesis

Member: Zeaxanthin epoxidase, chloroplastic, gene SOVF_077800, UniProt A0A0K9RDW0, EC 1.14.15.21
  all-trans-zeaxanthin + 4 reduced [2Fe-2S]-[ferredoxin] + 2 O2 + 4 H(+) = all-trans-violaxanthin + 4 oxidized [2Fe-2S]-[ferredoxin] + 2 H2O [RHEA:32443] PMID:8521963
  Cofactors: FAD
  Regulation: Inhibited by diphenyleneiodonium (DPI).
  Location: Plastid, chloroplast thylakoid membrane
  Evidence for the pathway: by sequence model
